Pathway: peptidyl-diphthamide biosynthesis
Organism: Aspergillus niger (strain ATCC MYA-4892 / CBS 513.88 / FGSC A1513)

Class: Protein modification

Member: NADH-cytochrome b5 reductase 1, gene cbr1, UniProt A2QCV4, EC 1.6.2.2
  2 Fe(III)-[cytochrome b5] + NADH = 2 Fe(II)-[cytochrome b5] + NAD(+) + H(+) [RHEA:46680]
  2 Fe(3+)-[Dph3] + NADH => 2 Fe(2+)-[Dph3] + NAD(+) + H(+) [RHEA:71231]
  Cofactors: FAD
  Location: Mitochondrion outer membrane; Single-pass membrane protein
  Evidence for the pathway: by similarity
